ubiquinol-10 biosynthesis
Source: HumanCyc, through Pathway Commons. Organism: Homo sapiens.
Pathway Commons derived these pairs by rule from the database's reactions. Any PMIDs belong to those reactions, and may not test the pair.

Binary relations derived from the pathway's reactions:
COQ2 catalyses a step that precedes the step catalysed by COQ6 [PMID 12721307, 15153069, 17374725, 17916383, 21540551, 21944752 and 4 more].
COQ5 catalyses a step that precedes the step catalysed by COQ7 [PMID 8621692, 9083049, 10501970, 16624818, 23354120, 24270420 and 7 more].
COQ6 catalyses a step that precedes the step catalysed by COQ3 [PMID 10777520]; COQ5.
COQ7 catalyses a step that precedes the step catalysed by COQ3 [PMID 1965190, 7380842, 10501970, 10777520, 11051212].
Each of PDSS1, PDSS2 catalyses a step that precedes the step catalysed by COQ2 [PMID 15153069, 16262699, 17374725, 17916383]; UBIAD1 [PMID 16262699, 23374346].
UBIAD1 catalyses a step that precedes the step catalysed by COQ6 [PMID 23374346].
Each of isopentenyl diphosphate(3-), 2-trans,6-trans-farnesyl diphosphate(3-) is consumed under control of PDSS1, PDSS2 [PMID 16262699, 17916383].
hydrogen donor is consumed under control of COQ7 [PMID 10501970].
4-hydroxybenzoic acid is consumed under control of COQ2 [PMID 15153069]; UBIAD1 [PMID 23374346].
2-decaprenyl-6-methoxyphenol is consumed under control of COQ6 [PMID 1965190, 7380842, 11051212].
S-adenosyl-L-methionine zwitterion is consumed under control of COQ3, COQ5 [PMID 9083049, 10777520, 23354120, 25152161, 26251450, 27155576].
all-trans-decaprenyl diphosphate(3-) is consumed under control of COQ2 [PMID 15153069, 17374725, 17916383]; UBIAD1 [PMID 23374346].
Each of 3-decaprenyl-4,5-dihydroxybenzoate, 3-demethylubiquinol-10 is consumed under control of COQ3 [PMID 10777520, 26251450].
2-decaprenyl-6-methoxyhydroquinone is consumed under control of COQ5 [PMID 9083049, 23354120, 25152161, 27155576].
2-decaprenyl-6-methoxy-3-methylhydroquinone is consumed under control of COQ7 [PMID 8621692, 10501970, 16624818, 24270420, 25339443, 27499296 and 3 more].
4-hydroxy-3-all-trans-decaprenylbenzoate is consumed under control of COQ6 [PMID 12721307, 21540551, 21944752, 24270420, 27499296, 36843884 and 1 more].
Each of isopentenyl diphosphate(3-), 2-trans,6-trans-farnesyl diphosphate(3-) is used to produce all-trans-decaprenyl diphosphate(3-) [PMID 16262699, 17916383].
hydrogen donor is used to produce acceptor [PMID 3107223, 3931955, 6406469, 9378846, 10027795, 11050152 and 4 more]; 3-demethylubiquinol-10.
4-hydroxybenzoic acid is used to produce 4-hydroxy-3-all-trans-decaprenylbenzoate.
2-decaprenyl-6-methoxyphenol is used to produce 2-decaprenyl-6-methoxyhydroquinone [PMID 12721307, 21944752].
S-adenosyl-L-methionine zwitterion is used to produce S-adenosyl-L-homocysteine zwitterion [PMID 14705, 657528, 1508200, 1556110, 2585022, 2758725 and 350 more]; 3-decaprenyl-4-hydroxy-5-methoxybenzoate, ubiquinol-10 [PMID 10777520, 26251450]; 2-decaprenyl-6-methoxy-3-methylhydroquinone [PMID 9083049, 23354120, 25152161, 27155576].
all-trans-decaprenyl diphosphate(3-) is used to produce 4-hydroxy-3-all-trans-decaprenylbenzoate [PMID 15153069, 17374725, 17916383].
3-decaprenyl-4,5-dihydroxybenzoate is used to produce 3-decaprenyl-4-hydroxy-5-methoxybenzoate, S-adenosyl-L-homocysteine zwitterion [PMID 10777520, 26251450].
3-decaprenyl-4-hydroxy-5-methoxybenzoate is used to produce 2-decaprenyl-6-methoxyphenol [PMID 620805, 7028108].
2-decaprenyl-6-methoxyhydroquinone is used to produce 2-decaprenyl-6-methoxy-3-methylhydroquinone, S-adenosyl-L-homocysteine zwitterion [PMID 9083049, 23354120, 25152161, 27155576].
2-decaprenyl-6-methoxy-3-methylhydroquinone is used to produce acceptor; 3-demethylubiquinol-10 [PMID 8621692, 10501970, 16624818, 24270420, 25339443, 27499296 and 3 more].
3-demethylubiquinol-10 is used to produce S-adenosyl-L-homocysteine zwitterion, ubiquinol-10 [PMID 10777520, 26251450].
4-hydroxy-3-all-trans-decaprenylbenzoate is used to produce 3-decaprenyl-4,5-dihydroxybenzoate [PMID 12721307, 21540551, 21944752, 24270420, 27499296, 36843884 and 1 more].
COQ2 controls production of 4-hydroxy-3-all-trans-decaprenylbenzoate [PMID 15153069, 17374725, 17916383].
COQ3 controls production of S-adenosyl-L-homocysteine zwitterion [PMID 9083049, 10777520, 23354120, 25152161, 26251450, 27155576]; 3-decaprenyl-4-hydroxy-5-methoxybenzoate, ubiquinol-10 [PMID 10777520, 26251450].
COQ5 controls production of S-adenosyl-L-homocysteine zwitterion [PMID 9083049, 10777520, 23354120, 25152161, 26251450, 27155576]; 2-decaprenyl-6-methoxy-3-methylhydroquinone [PMID 9083049, 23354120, 25152161, 27155576].
COQ6 controls production of 3-decaprenyl-4,5-dihydroxybenzoate [PMID 12721307, 21540551, 21944752, 24270420, 27499296, 36843884 and 1 more]; 2-decaprenyl-6-methoxyhydroquinone.
COQ7 controls production of acceptor [PMID 10501970]; 3-demethylubiquinol-10 [PMID 8621692, 10501970, 16624818, 24270420, 25339443, 27499296 and 3 more].
Each of PDSS1, PDSS2 controls production of all-trans-decaprenyl diphosphate(3-) [PMID 16262699, 17916383].
UBIAD1 controls production of 4-hydroxy-3-all-trans-decaprenylbenzoate [PMID 23374346].
isopentenyl diphosphate(3-) reacts with 2-trans,6-trans-farnesyl diphosphate(3-) [PMID 7374371, 12591616, 14652022, 16262699, 17477828, 17477829 and 4 more].
hydrogen donor reacts with 2-decaprenyl-6-methoxy-3-methylhydroquinone.
4-hydroxybenzoic acid reacts with all-trans-decaprenyl diphosphate(3-).
S-adenosyl-L-methionine zwitterion reacts with 3-decaprenyl-4,5-dihydroxybenzoate, 3-demethylubiquinol-10 [PMID 10777520, 26251450]; 2-decaprenyl-6-methoxyhydroquinone [PMID 9083049, 23354120, 25152161, 27155576].
Found in complexes with one another: PDSS1, PDSS2.

Genes (8): COQ2, COQ3, COQ5, COQ6, COQ7, PDSS1, PDSS2, UBIAD1
Small molecules (16): 2-decaprenyl-6-methoxy-3-methylhydroquinone; 2-decaprenyl-6-methoxyhydroquinone; 2-decaprenyl-6-methoxyphenol; 2-trans,6-trans-farnesyl diphosphate(3-); 3-decaprenyl-4,5-dihydroxybenzoate; 3-decaprenyl-4-hydroxy-5-methoxybenzoate; 3-demethylubiquinol-10; 4-hydroxy-3-all-trans-decaprenylbenzoate; 4-hydroxybenzoic acid; S-adenosyl-L-homocysteine zwitterion; S-adenosyl-L-methionine zwitterion; acceptor; all-trans-decaprenyl diphosphate(3-); hydrogen donor; isopentenyl diphosphate(3-); ubiquinol-10